Maf: innate immunity interactions
Curated in InnateDB. Organism: Mus musculus.

- Ahr interacts with Maf (physical association). anti bait coimmunoprecipitation, regulatory T cell, PMID 20676095; anti tag coimmunoprecipitation, epithelial cell, embryonic kidney cell line, PMID 20676092
- Batf interacts with Maf (physical association; Maf dna). chromatin immunoprecipitation assay, T cell, PMID 21572431
- Il10 interacts with Maf (physical association; Il10 dna). chromatin immunoprecipitation assay, regulatory T cell, PMID 20676095
- Il21 interacts with Maf (physical association; Il21 dna). chromatin immunoprecipitation assay, regulatory T cell, PMID 20676095
- Il4 interacts with Maf (physical association; Il4 dna). unspecified method, PMID 8674125; chromatin immunoprecipitation assays, T cell, PMID 19553542
- Maf interacts with Stat3 (physical association; Maf dna). chromatin immunoprecipitation array, T-helper 17 cell, spleen, PMID 20493732
- Sumo1 interacts with Maf (physical association). anti bait coimmunoprecipitation, T cell, PMID 19553542